vertebral column morphogenesis enabled by urp1, urp2 Drer
GO-CAM causal activity model. Organism: Danio rerio.

Steps, upstream to downstream:
1. activity of urp1 [PMID 36453722]
   occurs in: spinal cord [PMID 36453722]
   is causally upstream of or within step 3 (skeletal system morphogenesis) [PMID 36453722]
2. activity of urp2 [PMID 36453722]
   occurs in: spinal cord [PMID 36453722]
   is causally upstream of or within step 3 (skeletal system morphogenesis) [PMID 36453722]
3. skeletal system morphogenesis
   occurs in: vertebral column [PMID 36453722]

Gene products: urp1, urp2